Sdha, succinate dehydrogenase complex, subunit A, flavoprotein (Fp) (Mus musculus)
============================================================

Lipid-related gene in the LIPID MAPS Proteome Database (LMP000946). Gene ID 66945. UniProt Q8K2B3.

Synonyms: 1500032O14Rik; 2310034D06Rik; 4921513A11; C81073; FP; SDH2; SDHF
Alternate names: succinate dehydrogenase [ubiquinone] flavoprotein subunit, mitochondrial; flavoprotein subunit of complex II
Map Location: 13 C1 13
EC Number: 1.3.5.1
Catalytic Activity: Succinate + a quinone = fumarate + a quinol.
Cofactor: Name=FAD; Xref=ChEBI:CHEBI:57692; Evidence={ECO:0000250};
Function: Flavoprotein (FP) subunit of succinate dehydrogenase (SDH) that is involved in complex II of the mitochondrial electron transport chain and is responsible for transferring electrons from succinate to ubiquinone (coenzyme Q). Can act as a tumor suppressor. {ECO:0000250}.
Pathway: Carbohydrate metabolism; tricarboxylic acid cycle; fumarate from succinate (eukaryal route): step 1/1.
Ptm: Acetylation of Lys-498 and Lys-538 is observed in liver mitochondria from fasted mice but not from fed mice. Deacetylated by SIRT3. {ECO:0000269 PubMed:21858060, ECO:0000269 PubMed:23576753, ECO:0000269 PubMed:23806337}.
Ptm: Phosphorylation at Tyr-215 is important for efficient electron transfer in complex II and the prevention of ROS generation. {ECO:0000250}.
Similarity: Belongs to the FAD-dependent oxidoreductase 2 family. FRD/SDH subfamily. {ECO:0000305}.
Subcellular Location: Mitochondrion inner membrane {ECO:0000250}; Peripheral membrane protein {ECO:0000250}; Matrix side {ECO:0000250}.
Subunit: Component of complex II composed of four subunits: the flavoprotein (FP) SDHA, iron-sulfur protein (IP) SDHB, and a cytochrome b560 composed of SDHC and SDHD. Interacts with SDHAF2/SDH5; interaction is required for FAD attachment (By similarity). Interacts with TRAP1 (By similarity). {ECO:0000250}.
KEGG pathways: Alzheimer's disease; Huntington's disease; Non-alcoholic fatty liver disease (NAFLD); Parkinson's disease
GO function: flavin adenine dinucleotide binding (IEA); succinate dehydrogenase (ubiquinone) activity (IEA)
GO process: nervous system development (IEA); respiratory electron transport chain (ISS); succinate metabolic process (ISS); tricarboxylic acid cycle (IEA)
GO component: mitochondrial inner membrane (ISS); mitochondrial respiratory chain complex II (ISS); mitochondrion (IDA)
Domains: FAD binding domain; Fumarate reductase/succinate dehydrogenase flavoprotein-like, C-terminal; Fumarate reductase/succinate dehydrogenase, FAD-binding site; Succinate dehydrogenase, flavoprotein subunit; Succinate dehydrogenase/fumarate reductase flavoprotein, catalytic domain; Succinate dehydrogenase/fumarate reductase, flavoprotein subunit